Optimal management of atypical hemolytic uremic disease: challenges and solutions.
Optimal management of atypical hemolytic uremic disease: challenges and solutions. Rupesh Raina, et al. Int J Nephrol Renovasc Dis. 2019;12:183-204. PMC6732511, F2

The alternative complement pathway in atypical hemolytic uremic syndrome and the associated genetic mutations.Note: Data from references 3, 16, 18-25.Abbreviations: CFB, complement factor B; CFD, complement factor D; CFI, complement factor I; CFH, complement factor H; MCP, membrane cofactor protein; THBD, thrombomodulin; MAC, membrane attack complex; CFHR, complement factor receptor; PLG, plasminogen; INF2, Inverted Formin 2; aHUS, atypical hemolytic uremic syndrome.

Automatic matches of the figure's words to Homo sapiens gene names (unchecked): C3, CFB, CFI, CFH, THBD, CFHR3, CFHR1, CFHR2, PLG, C5, INF2, C6
